necrostatin-1
Oncorhynchus mykiss, Comparative Toxicogenomics Database, MeSH C507699

Effects on cell and tissue processes:
- necrostatin-1 inhibits the reaction [Cadmium Chloride results in increased cell death], in Gills, Cell Line (PMID 20435356)
- necrostatin-1 inhibits the reaction [Cadmium Chloride results in increased cell death], in Liver, Cell Line, Tumor (PMID 20435356)
- necrostatin-1 inhibits the reaction [Cadmium Chloride results in decreased plasma membrane organization], in Gills, Cell Line (PMID 20435356)
